ferricytochrome b5 (Homo sapiens): relations recorded in Recon X
Pathway Commons derived these pairs by rule from the database's reactions. Any PMIDs belong to those reactions, and may not test the pair.

ferricytochrome b5 is produced from ferrocytochrome b5 [PMID 2500149, 6841358, 7294831, 7909540, 8143727, 10229681 and 4 more]; palmitoyl-CoA(4-) [PMID 15907797, 17530838, 18286258]; stearoyl-CoA(4-) [PMID 7909540, 10229681, 15610069, 15907797, 17530838, 18286258].
ferricytochrome b5 is used to produce ferrocytochrome b5 [PMID 2500149, 6841358, 7294831, 8143727, 15907797, 17530838 and 1 more]; palmitoyl-CoA(4-) [PMID 15907797, 17530838, 18286258]; stearoyl-CoA(4-) [PMID 15907797, 17530838, 18286258].
ferricytochrome b5 reacts with palmitoleoyl-CoA(4-) [PMID 15907797, 17530838, 18286258].